DDT
Pusa sibirica, Comparative Toxicogenomics Database, MeSH D003634

DDT results in increased activity of protein:
- NR1I3 (PMID 19746742)

DDT results in increased expression of mRNA:
- NR1I3 (PMID 16929008)
